ABHD6 (Homo sapiens): relations recorded in Comparative Toxicogenomics Database
Gene-to-gene relations here were derived automatically, often by joining two papers through a shared chemical. They need not mean that one gene acts on the other.

ABHD6 has its expression controlled by NOG [PMID 27188386].
ABHD6 is affected by (-)-epigallocatechin 3-gallate [PMID 22079256]; 2,3,7,8-tetrachlorodibenzodioxine [PMID 20106945, 21215274, 21632981, 21724226]; 2-palmitoylglycerol [PMID 37199045]; Lactic Acid [PMID 30851411]; N(alpha)-methyl-L-tryptophan [PMID 31054353]; aflatoxin B1 [PMID 27153756]; antimycin A [PMID 33512557]; azoxystrobin [PMID 33512557]; benzo[a]pyrene [PMID 27901495, 32234424]; bisphenol A [PMID 25181051, 29275510, 30816183, 31601247, 32528016]; cisplatin [PMID 27392435]; copper(II) sulfate [PMID 19549813]; cyclosporin A [PMID 20106945, 25562108]; diazinon [PMID 22964155]; dorsomorphin [PMID 27188386]; doxorubicin [PMID 29803840]; ethyl methanesulfonate [PMID 23649840]; formaldehyde [PMID 23649840]; fulvestrant [PMID 31601247]; methyl methanesulfonate [PMID 23649840]; methylmercury chloride [PMID 28001369]; phenylmercury acetate [PMID 27188386]; picoxystrobin [PMID 33512557]; potassium chromate [PMID 22079256]; quercetin [PMID 21632981].
ABHD6 is affected by rotenone [PMID 33512557]; sunitinib [PMID 31533062]; tebufenpyrad [PMID 33512557]; temozolomide [PMID 31758290]; trichostatin A [PMID 15901671, 24935251, 26272509, 27188386, 28542535]; valproic acid [PMID 15901671, 19101580, 23179753, 24935251, 25979313, 26272509 and 2 more].